Organism: Rattus norvegicus
Source: miRTarBase
Content: experimentally tested microRNA to target interactions; genes are those of the organism named

Repressed targets with strong evidence (2):
- App (amyloid beta precursor protein): Luciferase reporter assay (site UUACUGUACAGAUUGCUGCUU); PMID 23447608
- Arl2 (ARF like GTPase 2): Reporter assay;qRT-PCR;Other; PMID 20007690

microRNA: rno-miR-195-5p
